2,2',3',4,4',5-hexachlorobiphenyl (part 10 of 17)
Mus musculus, Comparative Toxicogenomics Database, MeSH C029790

- [2,4,4'-trichlorobiphenyl co-treated with 2,5,2',5'-tetrachlorobiphenyl co-treated with 2,4,5,2',5'-pentachlorobiphenyl co-treated with 2,2',3',4,4',5-hexachlorobiphenyl co-treated with 2,4,5,2',4',5'-hexachlorobiphenyl co-treated with PCB 180] results in decreased expression of MUP6 mRNA (PMID 25510870)
- [2,4,4'-trichlorobiphenyl co-treated with 2,5,2',5'-tetrachlorobiphenyl co-treated with 2,4,5,2',5'-pentachlorobiphenyl co-treated with 2,2',3',4,4',5-hexachlorobiphenyl co-treated with 2,4,5,2',4',5'-hexachlorobiphenyl co-treated with PCB 180] results in increased expression of MXD3 mRNA (PMID 25510870)
- [2,4,4'-trichlorobiphenyl co-treated with 2,5,2',5'-tetrachlorobiphenyl co-treated with 2,4,5,2',5'-pentachlorobiphenyl co-treated with 2,2',3',4,4',5-hexachlorobiphenyl co-treated with 2,4,5,2',4',5'-hexachlorobiphenyl co-treated with PCB 180] results in increased expression of MYBL2 mRNA (PMID 25510870)
- [2,4,4'-trichlorobiphenyl co-treated with 2,5,2',5'-tetrachlorobiphenyl co-treated with 2,4,5,2',5'-pentachlorobiphenyl co-treated with 2,2',3',4,4',5-hexachlorobiphenyl co-treated with 2,4,5,2',4',5'-hexachlorobiphenyl co-treated with PCB 180] results in increased expression of MYCN mRNA (PMID 25510870)
- [2,4,4'-trichlorobiphenyl co-treated with 2,5,2',5'-tetrachlorobiphenyl co-treated with 2,4,5,2',5'-pentachlorobiphenyl co-treated with 2,2',3',4,4',5-hexachlorobiphenyl co-treated with 2,4,5,2',4',5'-hexachlorobiphenyl co-treated with PCB 180] results in decreased expression of MYH13 mRNA (PMID 25510870)
- [2,4,4'-trichlorobiphenyl co-treated with 2,5,2',5'-tetrachlorobiphenyl co-treated with 2,4,5,2',5'-pentachlorobiphenyl co-treated with 2,2',3',4,4',5-hexachlorobiphenyl co-treated with 2,4,5,2',4',5'-hexachlorobiphenyl co-treated with PCB 180] results in decreased expression of MYL7 mRNA (PMID 25510870)
- [2,4,4'-trichlorobiphenyl co-treated with 2,5,2',5'-tetrachlorobiphenyl co-treated with 2,4,5,2',5'-pentachlorobiphenyl co-treated with 2,2',3',4,4',5-hexachlorobiphenyl co-treated with 2,4,5,2',4',5'-hexachlorobiphenyl co-treated with PCB 180] results in increased expression of MYLK2 mRNA (PMID 25510870)
- [2,4,4'-trichlorobiphenyl co-treated with 2,5,2',5'-tetrachlorobiphenyl co-treated with 2,4,5,2',5'-pentachlorobiphenyl co-treated with 2,2',3',4,4',5-hexachlorobiphenyl co-treated with 2,4,5,2',4',5'-hexachlorobiphenyl co-treated with PCB 180] results in increased expression of MYO19 mRNA (PMID 25510870)
- [2,4,4'-trichlorobiphenyl co-treated with 2,5,2',5'-tetrachlorobiphenyl co-treated with 2,4,5,2',5'-pentachlorobiphenyl co-treated with 2,2',3',4,4',5-hexachlorobiphenyl co-treated with 2,4,5,2',4',5'-hexachlorobiphenyl co-treated with PCB 180] results in increased expression of MYO1B mRNA (PMID 25510870)
- [2,4,4'-trichlorobiphenyl co-treated with 2,5,2',5'-tetrachlorobiphenyl co-treated with 2,4,5,2',5'-pentachlorobiphenyl co-treated with 2,2',3',4,4',5-hexachlorobiphenyl co-treated with 2,4,5,2',4',5'-hexachlorobiphenyl co-treated with PCB 180] results in decreased expression of MYO1H mRNA (PMID 25510870)
- [2,4,4'-trichlorobiphenyl co-treated with 2,5,2',5'-tetrachlorobiphenyl co-treated with 2,4,5,2',5'-pentachlorobiphenyl co-treated with 2,2',3',4,4',5-hexachlorobiphenyl co-treated with 2,4,5,2',4',5'-hexachlorobiphenyl co-treated with PCB 180] results in decreased expression of MYRFL mRNA (PMID 25510870)
- [2,4,4'-trichlorobiphenyl co-treated with 2,5,2',5'-tetrachlorobiphenyl co-treated with 2,4,5,2',5'-pentachlorobiphenyl co-treated with 2,2',3',4,4',5-hexachlorobiphenyl co-treated with 2,4,5,2',4',5'-hexachlorobiphenyl co-treated with PCB 180] results in increased expression of MYT1 mRNA (PMID 25510870)
- [2,4,4'-trichlorobiphenyl co-treated with 2,5,2',5'-tetrachlorobiphenyl co-treated with 2,4,5,2',5'-pentachlorobiphenyl co-treated with 2,2',3',4,4',5-hexachlorobiphenyl co-treated with 2,4,5,2',4',5'-hexachlorobiphenyl co-treated with PCB 180] results in decreased expression of N4BP1 mRNA (PMID 25510870)
- [2,4,4'-trichlorobiphenyl co-treated with 2,5,2',5'-tetrachlorobiphenyl co-treated with 2,4,5,2',5'-pentachlorobiphenyl co-treated with 2,2',3',4,4',5-hexachlorobiphenyl co-treated with 2,4,5,2',4',5'-hexachlorobiphenyl co-treated with PCB 180] results in decreased expression of NAB2 mRNA (PMID 25510870)
- [2,4,4'-trichlorobiphenyl co-treated with 2,5,2',5'-tetrachlorobiphenyl co-treated with 2,4,5,2',5'-pentachlorobiphenyl co-treated with 2,2',3',4,4',5-hexachlorobiphenyl co-treated with 2,4,5,2',4',5'-hexachlorobiphenyl co-treated with PCB 180] results in increased expression of NABP1 mRNA (PMID 25510870)
- [2,4,4'-trichlorobiphenyl co-treated with 2,5,2',5'-tetrachlorobiphenyl co-treated with 2,4,5,2',5'-pentachlorobiphenyl co-treated with 2,2',3',4,4',5-hexachlorobiphenyl co-treated with 2,4,5,2',4',5'-hexachlorobiphenyl co-treated with PCB 180] results in decreased expression of NAGS mRNA (PMID 25510870)
- [2,4,4'-trichlorobiphenyl co-treated with 2,5,2',5'-tetrachlorobiphenyl co-treated with 2,4,5,2',5'-pentachlorobiphenyl co-treated with 2,2',3',4,4',5-hexachlorobiphenyl co-treated with 2,4,5,2',4',5'-hexachlorobiphenyl co-treated with PCB 180] results in decreased expression of NALCN mRNA (PMID 25510870)
- [2,4,4'-trichlorobiphenyl co-treated with 2,5,2',5'-tetrachlorobiphenyl co-treated with 2,4,5,2',5'-pentachlorobiphenyl co-treated with 2,2',3',4,4',5-hexachlorobiphenyl co-treated with 2,4,5,2',4',5'-hexachlorobiphenyl co-treated with PCB 180] results in decreased expression of NALF2 mRNA (PMID 25510870)
- [2,4,4'-trichlorobiphenyl co-treated with 2,5,2',5'-tetrachlorobiphenyl co-treated with 2,4,5,2',5'-pentachlorobiphenyl co-treated with 2,2',3',4,4',5-hexachlorobiphenyl co-treated with 2,4,5,2',4',5'-hexachlorobiphenyl co-treated with PCB 180] results in increased expression of NANOS2 mRNA (PMID 25510870)
- [2,4,4'-trichlorobiphenyl co-treated with 2,5,2',5'-tetrachlorobiphenyl co-treated with 2,4,5,2',5'-pentachlorobiphenyl co-treated with 2,2',3',4,4',5-hexachlorobiphenyl co-treated with 2,4,5,2',4',5'-hexachlorobiphenyl co-treated with PCB 180] results in decreased expression of NAP1L5 mRNA (PMID 25510870)
- [2,4,4'-trichlorobiphenyl co-treated with 2,5,2',5'-tetrachlorobiphenyl co-treated with 2,4,5,2',5'-pentachlorobiphenyl co-treated with 2,2',3',4,4',5-hexachlorobiphenyl co-treated with 2,4,5,2',4',5'-hexachlorobiphenyl co-treated with PCB 180] results in increased expression of NASP mRNA (PMID 25510870)
- [2,4,4'-trichlorobiphenyl co-treated with 2,5,2',5'-tetrachlorobiphenyl co-treated with 2,4,5,2',5'-pentachlorobiphenyl co-treated with 2,2',3',4,4',5-hexachlorobiphenyl co-treated with 2,4,5,2',4',5'-hexachlorobiphenyl co-treated with PCB 180] results in decreased expression of NAT8 mRNA (PMID 25510870)
- [2,4,4'-trichlorobiphenyl co-treated with 2,5,2',5'-tetrachlorobiphenyl co-treated with 2,4,5,2',5'-pentachlorobiphenyl co-treated with 2,2',3',4,4',5-hexachlorobiphenyl co-treated with 2,4,5,2',4',5'-hexachlorobiphenyl co-treated with PCB 180] results in decreased expression of NAT8F2 mRNA (PMID 25510870)
- [2,4,4'-trichlorobiphenyl co-treated with 2,5,2',5'-tetrachlorobiphenyl co-treated with 2,4,5,2',5'-pentachlorobiphenyl co-treated with 2,2',3',4,4',5-hexachlorobiphenyl co-treated with 2,4,5,2',4',5'-hexachlorobiphenyl co-treated with PCB 180] results in increased expression of NAV2 mRNA (PMID 25510870)
- [2,4,4'-trichlorobiphenyl co-treated with 2,5,2',5'-tetrachlorobiphenyl co-treated with 2,4,5,2',5'-pentachlorobiphenyl co-treated with 2,2',3',4,4',5-hexachlorobiphenyl co-treated with 2,4,5,2',4',5'-hexachlorobiphenyl co-treated with PCB 180] results in increased expression of NCAPD2 mRNA (PMID 25510870)
- [2,4,4'-trichlorobiphenyl co-treated with 2,5,2',5'-tetrachlorobiphenyl co-treated with 2,4,5,2',5'-pentachlorobiphenyl co-treated with 2,2',3',4,4',5-hexachlorobiphenyl co-treated with 2,4,5,2',4',5'-hexachlorobiphenyl co-treated with PCB 180] results in increased expression of NCAPG mRNA (PMID 25510870)
- [2,4,4'-trichlorobiphenyl co-treated with 2,5,2',5'-tetrachlorobiphenyl co-treated with 2,4,5,2',5'-pentachlorobiphenyl co-treated with 2,2',3',4,4',5-hexachlorobiphenyl co-treated with 2,4,5,2',4',5'-hexachlorobiphenyl co-treated with PCB 180] results in increased expression of NCAPG2 mRNA (PMID 25510870)
- [2,4,4'-trichlorobiphenyl co-treated with 2,5,2',5'-tetrachlorobiphenyl co-treated with 2,4,5,2',5'-pentachlorobiphenyl co-treated with 2,2',3',4,4',5-hexachlorobiphenyl co-treated with 2,4,5,2',4',5'-hexachlorobiphenyl co-treated with PCB 180] results in increased expression of NCAPH mRNA (PMID 25510870)
- [2,4,4'-trichlorobiphenyl co-treated with 2,5,2',5'-tetrachlorobiphenyl co-treated with 2,4,5,2',5'-pentachlorobiphenyl co-treated with 2,2',3',4,4',5-hexachlorobiphenyl co-treated with 2,4,5,2',4',5'-hexachlorobiphenyl co-treated with PCB 180] results in decreased expression of NDUFA2 mRNA (PMID 25510870)
- [2,4,4'-trichlorobiphenyl co-treated with 2,5,2',5'-tetrachlorobiphenyl co-treated with 2,4,5,2',5'-pentachlorobiphenyl co-treated with 2,2',3',4,4',5-hexachlorobiphenyl co-treated with 2,4,5,2',4',5'-hexachlorobiphenyl co-treated with PCB 180] results in decreased expression of NDUFA7 mRNA (PMID 25510870)
- [2,4,4'-trichlorobiphenyl co-treated with 2,5,2',5'-tetrachlorobiphenyl co-treated with 2,4,5,2',5'-pentachlorobiphenyl co-treated with 2,2',3',4,4',5-hexachlorobiphenyl co-treated with 2,4,5,2',4',5'-hexachlorobiphenyl co-treated with PCB 180] results in decreased expression of NDUFV3 mRNA (PMID 25510870)
- [2,4,4'-trichlorobiphenyl co-treated with 2,5,2',5'-tetrachlorobiphenyl co-treated with 2,4,5,2',5'-pentachlorobiphenyl co-treated with 2,2',3',4,4',5-hexachlorobiphenyl co-treated with 2,4,5,2',4',5'-hexachlorobiphenyl co-treated with PCB 180] results in decreased expression of NECAB1 mRNA (PMID 25510870)
- [2,4,4'-trichlorobiphenyl co-treated with 2,5,2',5'-tetrachlorobiphenyl co-treated with 2,4,5,2',5'-pentachlorobiphenyl co-treated with 2,2',3',4,4',5-hexachlorobiphenyl co-treated with 2,4,5,2',4',5'-hexachlorobiphenyl co-treated with PCB 180] results in decreased expression of NECAB2 mRNA (PMID 25510870)
- [2,4,4'-trichlorobiphenyl co-treated with 2,5,2',5'-tetrachlorobiphenyl co-treated with 2,4,5,2',5'-pentachlorobiphenyl co-treated with 2,2',3',4,4',5-hexachlorobiphenyl co-treated with 2,4,5,2',4',5'-hexachlorobiphenyl co-treated with PCB 180] results in decreased expression of NECTIN4 mRNA (PMID 25510870)
- [2,4,4'-trichlorobiphenyl co-treated with 2,5,2',5'-tetrachlorobiphenyl co-treated with 2,4,5,2',5'-pentachlorobiphenyl co-treated with 2,2',3',4,4',5-hexachlorobiphenyl co-treated with 2,4,5,2',4',5'-hexachlorobiphenyl co-treated with PCB 180] results in increased expression of NEDD4L mRNA (PMID 25510870)
- [2,4,4'-trichlorobiphenyl co-treated with 2,5,2',5'-tetrachlorobiphenyl co-treated with 2,4,5,2',5'-pentachlorobiphenyl co-treated with 2,2',3',4,4',5-hexachlorobiphenyl co-treated with 2,4,5,2',4',5'-hexachlorobiphenyl co-treated with PCB 180] results in decreased expression of NEFH mRNA (PMID 25510870)
- [2,4,4'-trichlorobiphenyl co-treated with 2,5,2',5'-tetrachlorobiphenyl co-treated with 2,4,5,2',5'-pentachlorobiphenyl co-treated with 2,2',3',4,4',5-hexachlorobiphenyl co-treated with 2,4,5,2',4',5'-hexachlorobiphenyl co-treated with PCB 180] results in decreased expression of NEFL mRNA (PMID 25510870)
- [2,4,4'-trichlorobiphenyl co-treated with 2,5,2',5'-tetrachlorobiphenyl co-treated with 2,4,5,2',5'-pentachlorobiphenyl co-treated with 2,2',3',4,4',5-hexachlorobiphenyl co-treated with 2,4,5,2',4',5'-hexachlorobiphenyl co-treated with PCB 180] results in increased expression of NEIL3 mRNA (PMID 25510870)
- [2,4,4'-trichlorobiphenyl co-treated with 2,5,2',5'-tetrachlorobiphenyl co-treated with 2,4,5,2',5'-pentachlorobiphenyl co-treated with 2,2',3',4,4',5-hexachlorobiphenyl co-treated with 2,4,5,2',4',5'-hexachlorobiphenyl co-treated with PCB 180] results in increased expression of NEK2 mRNA (PMID 25510870)
- [2,4,4'-trichlorobiphenyl co-treated with 2,5,2',5'-tetrachlorobiphenyl co-treated with 2,4,5,2',5'-pentachlorobiphenyl co-treated with 2,2',3',4,4',5-hexachlorobiphenyl co-treated with 2,4,5,2',4',5'-hexachlorobiphenyl co-treated with PCB 180] results in decreased expression of NELL2 mRNA (PMID 25510870)
- [2,4,4'-trichlorobiphenyl co-treated with 2,5,2',5'-tetrachlorobiphenyl co-treated with 2,4,5,2',5'-pentachlorobiphenyl co-treated with 2,2',3',4,4',5-hexachlorobiphenyl co-treated with 2,4,5,2',4',5'-hexachlorobiphenyl co-treated with PCB 180] results in decreased expression of NEURL1A mRNA (PMID 25510870)
- [2,4,4'-trichlorobiphenyl co-treated with 2,5,2',5'-tetrachlorobiphenyl co-treated with 2,4,5,2',5'-pentachlorobiphenyl co-treated with 2,2',3',4,4',5-hexachlorobiphenyl co-treated with 2,4,5,2',4',5'-hexachlorobiphenyl co-treated with PCB 180] results in increased expression of NEUROD4 mRNA (PMID 25510870)
- [2,4,4'-trichlorobiphenyl co-treated with 2,5,2',5'-tetrachlorobiphenyl co-treated with 2,4,5,2',5'-pentachlorobiphenyl co-treated with 2,2',3',4,4',5-hexachlorobiphenyl co-treated with 2,4,5,2',4',5'-hexachlorobiphenyl co-treated with PCB 180] results in increased expression of NFIB mRNA (PMID 25510870)
- [2,4,4'-trichlorobiphenyl co-treated with 2,5,2',5'-tetrachlorobiphenyl co-treated with 2,4,5,2',5'-pentachlorobiphenyl co-treated with 2,2',3',4,4',5-hexachlorobiphenyl co-treated with 2,4,5,2',4',5'-hexachlorobiphenyl co-treated with PCB 180] results in increased expression of NFYA mRNA (PMID 25510870)
- [2,4,4'-trichlorobiphenyl co-treated with 2,5,2',5'-tetrachlorobiphenyl co-treated with 2,4,5,2',5'-pentachlorobiphenyl co-treated with 2,2',3',4,4',5-hexachlorobiphenyl co-treated with 2,4,5,2',4',5'-hexachlorobiphenyl co-treated with PCB 180] results in increased expression of NFYB mRNA (PMID 25510870)
- [2,4,4'-trichlorobiphenyl co-treated with 2,5,2',5'-tetrachlorobiphenyl co-treated with 2,4,5,2',5'-pentachlorobiphenyl co-treated with 2,2',3',4,4',5-hexachlorobiphenyl co-treated with 2,4,5,2',4',5'-hexachlorobiphenyl co-treated with PCB 180] results in increased expression of NHLH1 mRNA (PMID 25510870)
- [2,4,4'-trichlorobiphenyl co-treated with 2,5,2',5'-tetrachlorobiphenyl co-treated with 2,4,5,2',5'-pentachlorobiphenyl co-treated with 2,2',3',4,4',5-hexachlorobiphenyl co-treated with 2,4,5,2',4',5'-hexachlorobiphenyl co-treated with PCB 180] results in increased expression of NHLH2 mRNA (PMID 25510870)
- [2,4,4'-trichlorobiphenyl co-treated with 2,5,2',5'-tetrachlorobiphenyl co-treated with 2,4,5,2',5'-pentachlorobiphenyl co-treated with 2,2',3',4,4',5-hexachlorobiphenyl co-treated with 2,4,5,2',4',5'-hexachlorobiphenyl co-treated with PCB 180] results in increased expression of NIBAN3 mRNA (PMID 25510870)
- [2,4,4'-trichlorobiphenyl co-treated with 2,5,2',5'-tetrachlorobiphenyl co-treated with 2,4,5,2',5'-pentachlorobiphenyl co-treated with 2,2',3',4,4',5-hexachlorobiphenyl co-treated with 2,4,5,2',4',5'-hexachlorobiphenyl co-treated with PCB 180] results in decreased expression of NKAIN2 mRNA (PMID 25510870)
- [2,4,4'-trichlorobiphenyl co-treated with 2,5,2',5'-tetrachlorobiphenyl co-treated with 2,4,5,2',5'-pentachlorobiphenyl co-treated with 2,2',3',4,4',5-hexachlorobiphenyl co-treated with 2,4,5,2',4',5'-hexachlorobiphenyl co-treated with PCB 180] results in increased expression of NKD1 mRNA (PMID 25510870)
- [2,4,4'-trichlorobiphenyl co-treated with 2,5,2',5'-tetrachlorobiphenyl co-treated with 2,4,5,2',5'-pentachlorobiphenyl co-treated with 2,2',3',4,4',5-hexachlorobiphenyl co-treated with 2,4,5,2',4',5'-hexachlorobiphenyl co-treated with PCB 180] results in decreased expression of NLRP2 mRNA (PMID 25510870)
- [2,4,4'-trichlorobiphenyl co-treated with 2,5,2',5'-tetrachlorobiphenyl co-treated with 2,4,5,2',5'-pentachlorobiphenyl co-treated with 2,2',3',4,4',5-hexachlorobiphenyl co-treated with 2,4,5,2',4',5'-hexachlorobiphenyl co-treated with PCB 180] results in increased expression of NLRP4E mRNA (PMID 25510870)
- [2,4,4'-trichlorobiphenyl co-treated with 2,5,2',5'-tetrachlorobiphenyl co-treated with 2,4,5,2',5'-pentachlorobiphenyl co-treated with 2,2',3',4,4',5-hexachlorobiphenyl co-treated with 2,4,5,2',4',5'-hexachlorobiphenyl co-treated with PCB 180] results in increased expression of NLRP5 mRNA (PMID 25510870)
- [2,4,4'-trichlorobiphenyl co-treated with 2,5,2',5'-tetrachlorobiphenyl co-treated with 2,4,5,2',5'-pentachlorobiphenyl co-treated with 2,2',3',4,4',5-hexachlorobiphenyl co-treated with 2,4,5,2',4',5'-hexachlorobiphenyl co-treated with PCB 180] results in decreased expression of NLRP9A mRNA (PMID 25510870)
- [2,4,4'-trichlorobiphenyl co-treated with 2,5,2',5'-tetrachlorobiphenyl co-treated with 2,4,5,2',5'-pentachlorobiphenyl co-treated with 2,2',3',4,4',5-hexachlorobiphenyl co-treated with 2,4,5,2',4',5'-hexachlorobiphenyl co-treated with PCB 180] results in decreased expression of NLRP9B mRNA (PMID 25510870)
- [2,4,4'-trichlorobiphenyl co-treated with 2,5,2',5'-tetrachlorobiphenyl co-treated with 2,4,5,2',5'-pentachlorobiphenyl co-treated with 2,2',3',4,4',5-hexachlorobiphenyl co-treated with 2,4,5,2',4',5'-hexachlorobiphenyl co-treated with PCB 180] results in increased expression of NME4 mRNA (PMID 25510870)
- [2,4,4'-trichlorobiphenyl co-treated with 2,5,2',5'-tetrachlorobiphenyl co-treated with 2,4,5,2',5'-pentachlorobiphenyl co-treated with 2,2',3',4,4',5-hexachlorobiphenyl co-treated with 2,4,5,2',4',5'-hexachlorobiphenyl co-treated with PCB 180] results in decreased expression of NMNAT2 mRNA (PMID 25510870)
- [2,4,4'-trichlorobiphenyl co-treated with 2,5,2',5'-tetrachlorobiphenyl co-treated with 2,4,5,2',5'-pentachlorobiphenyl co-treated with 2,2',3',4,4',5-hexachlorobiphenyl co-treated with 2,4,5,2',4',5'-hexachlorobiphenyl co-treated with PCB 180] results in decreased expression of NMS mRNA (PMID 25510870)
- [2,4,4'-trichlorobiphenyl co-treated with 2,5,2',5'-tetrachlorobiphenyl co-treated with 2,4,5,2',5'-pentachlorobiphenyl co-treated with 2,2',3',4,4',5-hexachlorobiphenyl co-treated with 2,4,5,2',4',5'-hexachlorobiphenyl co-treated with PCB 180] results in increased expression of NNT mRNA (PMID 25510870)
- [2,4,4'-trichlorobiphenyl co-treated with 2,5,2',5'-tetrachlorobiphenyl co-treated with 2,4,5,2',5'-pentachlorobiphenyl co-treated with 2,2',3',4,4',5-hexachlorobiphenyl co-treated with 2,4,5,2',4',5'-hexachlorobiphenyl co-treated with PCB 180] results in increased expression of NOL4 mRNA (PMID 25510870)
- [2,4,4'-trichlorobiphenyl co-treated with 2,5,2',5'-tetrachlorobiphenyl co-treated with 2,4,5,2',5'-pentachlorobiphenyl co-treated with 2,2',3',4,4',5-hexachlorobiphenyl co-treated with 2,4,5,2',4',5'-hexachlorobiphenyl co-treated with PCB 180] results in increased expression of NOP58 mRNA (PMID 25510870)
- [2,4,4'-trichlorobiphenyl co-treated with 2,5,2',5'-tetrachlorobiphenyl co-treated with 2,4,5,2',5'-pentachlorobiphenyl co-treated with 2,2',3',4,4',5-hexachlorobiphenyl co-treated with 2,4,5,2',4',5'-hexachlorobiphenyl co-treated with PCB 180] results in increased expression of NOVA1 mRNA (PMID 25510870)
- [2,4,4'-trichlorobiphenyl co-treated with 2,5,2',5'-tetrachlorobiphenyl co-treated with 2,4,5,2',5'-pentachlorobiphenyl co-treated with 2,2',3',4,4',5-hexachlorobiphenyl co-treated with 2,4,5,2',4',5'-hexachlorobiphenyl co-treated with PCB 180] results in decreased expression of NPTX1 mRNA (PMID 25510870)
- [2,4,4'-trichlorobiphenyl co-treated with 2,5,2',5'-tetrachlorobiphenyl co-treated with 2,4,5,2',5'-pentachlorobiphenyl co-treated with 2,2',3',4,4',5-hexachlorobiphenyl co-treated with 2,4,5,2',4',5'-hexachlorobiphenyl co-treated with PCB 180] results in decreased expression of NPY4R mRNA (PMID 25510870)
- [2,4,4'-trichlorobiphenyl co-treated with 2,5,2',5'-tetrachlorobiphenyl co-treated with 2,4,5,2',5'-pentachlorobiphenyl co-treated with 2,2',3',4,4',5-hexachlorobiphenyl co-treated with 2,4,5,2',4',5'-hexachlorobiphenyl co-treated with PCB 180] results in decreased expression of NPY4R protein (PMID 25510870)
- [2,4,4'-trichlorobiphenyl co-treated with 2,5,2',5'-tetrachlorobiphenyl co-treated with 2,4,5,2',5'-pentachlorobiphenyl co-treated with 2,2',3',4,4',5-hexachlorobiphenyl co-treated with 2,4,5,2',4',5'-hexachlorobiphenyl co-treated with PCB 180] results in decreased expression of NR3C2 mRNA (PMID 25510870)
- [2,4,4'-trichlorobiphenyl co-treated with 2,5,2',5'-tetrachlorobiphenyl co-treated with 2,4,5,2',5'-pentachlorobiphenyl co-treated with 2,2',3',4,4',5-hexachlorobiphenyl co-treated with 2,4,5,2',4',5'-hexachlorobiphenyl co-treated with PCB 180] results in increased expression of NR4A2 mRNA (PMID 25510870)
- [2,4,4'-trichlorobiphenyl co-treated with 2,5,2',5'-tetrachlorobiphenyl co-treated with 2,4,5,2',5'-pentachlorobiphenyl co-treated with 2,2',3',4,4',5-hexachlorobiphenyl co-treated with 2,4,5,2',4',5'-hexachlorobiphenyl co-treated with PCB 180] results in decreased expression of NRG3 mRNA (PMID 25510870)
- [2,4,4'-trichlorobiphenyl co-treated with 2,5,2',5'-tetrachlorobiphenyl co-treated with 2,4,5,2',5'-pentachlorobiphenyl co-treated with 2,2',3',4,4',5-hexachlorobiphenyl co-treated with 2,4,5,2',4',5'-hexachlorobiphenyl co-treated with PCB 180] results in decreased expression of NRK mRNA (PMID 25510870)
- [2,4,4'-trichlorobiphenyl co-treated with 2,5,2',5'-tetrachlorobiphenyl co-treated with 2,4,5,2',5'-pentachlorobiphenyl co-treated with 2,2',3',4,4',5-hexachlorobiphenyl co-treated with 2,4,5,2',4',5'-hexachlorobiphenyl co-treated with PCB 180] results in decreased expression of NRXN3 mRNA (PMID 25510870)
- [2,4,4'-trichlorobiphenyl co-treated with 2,5,2',5'-tetrachlorobiphenyl co-treated with 2,4,5,2',5'-pentachlorobiphenyl co-treated with 2,2',3',4,4',5-hexachlorobiphenyl co-treated with 2,4,5,2',4',5'-hexachlorobiphenyl co-treated with PCB 180] results in increased expression of NSD2 mRNA (PMID 25510870)
- [2,4,4'-trichlorobiphenyl co-treated with 2,5,2',5'-tetrachlorobiphenyl co-treated with 2,4,5,2',5'-pentachlorobiphenyl co-treated with 2,2',3',4,4',5-hexachlorobiphenyl co-treated with 2,4,5,2',4',5'-hexachlorobiphenyl co-treated with PCB 180] results in increased expression of NSF mRNA (PMID 25510870)
- [2,4,4'-trichlorobiphenyl co-treated with 2,5,2',5'-tetrachlorobiphenyl co-treated with 2,4,5,2',5'-pentachlorobiphenyl co-treated with 2,2',3',4,4',5-hexachlorobiphenyl co-treated with 2,4,5,2',4',5'-hexachlorobiphenyl co-treated with PCB 180] results in increased expression of NSL1 mRNA (PMID 25510870)
- [2,4,4'-trichlorobiphenyl co-treated with 2,5,2',5'-tetrachlorobiphenyl co-treated with 2,4,5,2',5'-pentachlorobiphenyl co-treated with 2,2',3',4,4',5-hexachlorobiphenyl co-treated with 2,4,5,2',4',5'-hexachlorobiphenyl co-treated with PCB 180] results in decreased expression of NTM mRNA (PMID 25510870)
- [2,4,4'-trichlorobiphenyl co-treated with 2,5,2',5'-tetrachlorobiphenyl co-treated with 2,4,5,2',5'-pentachlorobiphenyl co-treated with 2,2',3',4,4',5-hexachlorobiphenyl co-treated with 2,4,5,2',4',5'-hexachlorobiphenyl co-treated with PCB 180] results in decreased expression of NTSR1 mRNA (PMID 25510870)
- [2,4,4'-trichlorobiphenyl co-treated with 2,5,2',5'-tetrachlorobiphenyl co-treated with 2,4,5,2',5'-pentachlorobiphenyl co-treated with 2,2',3',4,4',5-hexachlorobiphenyl co-treated with 2,4,5,2',4',5'-hexachlorobiphenyl co-treated with PCB 180] results in increased expression of NUF2 mRNA (PMID 25510870)
- [2,4,4'-trichlorobiphenyl co-treated with 2,5,2',5'-tetrachlorobiphenyl co-treated with 2,4,5,2',5'-pentachlorobiphenyl co-treated with 2,2',3',4,4',5-hexachlorobiphenyl co-treated with 2,4,5,2',4',5'-hexachlorobiphenyl co-treated with PCB 180] results in increased expression of NUP155 mRNA (PMID 25510870)
- [2,4,4'-trichlorobiphenyl co-treated with 2,5,2',5'-tetrachlorobiphenyl co-treated with 2,4,5,2',5'-pentachlorobiphenyl co-treated with 2,2',3',4,4',5-hexachlorobiphenyl co-treated with 2,4,5,2',4',5'-hexachlorobiphenyl co-treated with PCB 180] results in increased expression of NUP205 mRNA (PMID 25510870)
- [2,4,4'-trichlorobiphenyl co-treated with 2,5,2',5'-tetrachlorobiphenyl co-treated with 2,4,5,2',5'-pentachlorobiphenyl co-treated with 2,2',3',4,4',5-hexachlorobiphenyl co-treated with 2,4,5,2',4',5'-hexachlorobiphenyl co-treated with PCB 180] results in increased expression of NUP37 mRNA (PMID 25510870)
- [2,4,4'-trichlorobiphenyl co-treated with 2,5,2',5'-tetrachlorobiphenyl co-treated with 2,4,5,2',5'-pentachlorobiphenyl co-treated with 2,2',3',4,4',5-hexachlorobiphenyl co-treated with 2,4,5,2',4',5'-hexachlorobiphenyl co-treated with PCB 180] results in decreased expression of NUP93 mRNA (PMID 25510870)
- [2,4,4'-trichlorobiphenyl co-treated with 2,5,2',5'-tetrachlorobiphenyl co-treated with 2,4,5,2',5'-pentachlorobiphenyl co-treated with 2,2',3',4,4',5-hexachlorobiphenyl co-treated with 2,4,5,2',4',5'-hexachlorobiphenyl co-treated with PCB 180] results in decreased expression of NUPR2 mRNA (PMID 25510870)
- [2,4,4'-trichlorobiphenyl co-treated with 2,5,2',5'-tetrachlorobiphenyl co-treated with 2,4,5,2',5'-pentachlorobiphenyl co-treated with 2,2',3',4,4',5-hexachlorobiphenyl co-treated with 2,4,5,2',4',5'-hexachlorobiphenyl co-treated with PCB 180] results in increased expression of NUSAP1 mRNA (PMID 25510870)
- [2,4,4'-trichlorobiphenyl co-treated with 2,5,2',5'-tetrachlorobiphenyl co-treated with 2,4,5,2',5'-pentachlorobiphenyl co-treated with 2,2',3',4,4',5-hexachlorobiphenyl co-treated with 2,4,5,2',4',5'-hexachlorobiphenyl co-treated with PCB 180] results in decreased expression of NWD2 mRNA (PMID 25510870)
- [2,4,4'-trichlorobiphenyl co-treated with 2,5,2',5'-tetrachlorobiphenyl co-treated with 2,4,5,2',5'-pentachlorobiphenyl co-treated with 2,2',3',4,4',5-hexachlorobiphenyl co-treated with 2,4,5,2',4',5'-hexachlorobiphenyl co-treated with PCB 180] results in decreased expression of NXNL1 mRNA (PMID 25510870)
- [2,4,4'-trichlorobiphenyl co-treated with 2,5,2',5'-tetrachlorobiphenyl co-treated with 2,4,5,2',5'-pentachlorobiphenyl co-treated with 2,2',3',4,4',5-hexachlorobiphenyl co-treated with 2,4,5,2',4',5'-hexachlorobiphenyl co-treated with PCB 180] results in increased expression of NYAP2 mRNA (PMID 25510870)
- [2,4,4'-trichlorobiphenyl co-treated with 2,5,2',5'-tetrachlorobiphenyl co-treated with 2,4,5,2',5'-pentachlorobiphenyl co-treated with 2,2',3',4,4',5-hexachlorobiphenyl co-treated with 2,4,5,2',4',5'-hexachlorobiphenyl co-treated with PCB 180] results in increased expression of OBI1 mRNA (PMID 25510870)
- [2,4,4'-trichlorobiphenyl co-treated with 2,5,2',5'-tetrachlorobiphenyl co-treated with 2,4,5,2',5'-pentachlorobiphenyl co-treated with 2,2',3',4,4',5-hexachlorobiphenyl co-treated with 2,4,5,2',4',5'-hexachlorobiphenyl co-treated with PCB 180] results in increased expression of OBOX6 mRNA (PMID 25510870)
- [2,4,4'-trichlorobiphenyl co-treated with 2,5,2',5'-tetrachlorobiphenyl co-treated with 2,4,5,2',5'-pentachlorobiphenyl co-treated with 2,2',3',4,4',5-hexachlorobiphenyl co-treated with 2,4,5,2',4',5'-hexachlorobiphenyl co-treated with PCB 180] results in decreased expression of OGDHL mRNA (PMID 25510870)
- [2,4,4'-trichlorobiphenyl co-treated with 2,5,2',5'-tetrachlorobiphenyl co-treated with 2,4,5,2',5'-pentachlorobiphenyl co-treated with 2,2',3',4,4',5-hexachlorobiphenyl co-treated with 2,4,5,2',4',5'-hexachlorobiphenyl co-treated with PCB 180] results in increased expression of OGT mRNA (PMID 25510870)
- [2,4,4'-trichlorobiphenyl co-treated with 2,5,2',5'-tetrachlorobiphenyl co-treated with 2,4,5,2',5'-pentachlorobiphenyl co-treated with 2,2',3',4,4',5-hexachlorobiphenyl co-treated with 2,4,5,2',4',5'-hexachlorobiphenyl co-treated with PCB 180] results in increased expression of OIP5 mRNA (PMID 25510870)
- [2,4,4'-trichlorobiphenyl co-treated with 2,5,2',5'-tetrachlorobiphenyl co-treated with 2,4,5,2',5'-pentachlorobiphenyl co-treated with 2,2',3',4,4',5-hexachlorobiphenyl co-treated with 2,4,5,2',4',5'-hexachlorobiphenyl co-treated with PCB 180] results in decreased expression of OLFML3 mRNA (PMID 25510870)
- [2,4,4'-trichlorobiphenyl co-treated with 2,5,2',5'-tetrachlorobiphenyl co-treated with 2,4,5,2',5'-pentachlorobiphenyl co-treated with 2,2',3',4,4',5-hexachlorobiphenyl co-treated with 2,4,5,2',4',5'-hexachlorobiphenyl co-treated with PCB 180] results in increased expression of OLIG3 mRNA (PMID 25510870)
- [2,4,4'-trichlorobiphenyl co-treated with 2,5,2',5'-tetrachlorobiphenyl co-treated with 2,4,5,2',5'-pentachlorobiphenyl co-treated with 2,2',3',4,4',5-hexachlorobiphenyl co-treated with 2,4,5,2',4',5'-hexachlorobiphenyl co-treated with PCB 180] results in decreased expression of OMG mRNA (PMID 25510870)
- [2,4,4'-trichlorobiphenyl co-treated with 2,5,2',5'-tetrachlorobiphenyl co-treated with 2,4,5,2',5'-pentachlorobiphenyl co-treated with 2,2',3',4,4',5-hexachlorobiphenyl co-treated with 2,4,5,2',4',5'-hexachlorobiphenyl co-treated with PCB 180] results in decreased expression of OPCML mRNA (PMID 25510870)
